MNXR150540: reaction in the MetaNetX namespace

Reaction: CO (MNXM726637) + a long-chain alkane = a long-chain fatty aldehyde (MNXM726973)
Not balanced or not checked.
Compounds:
- CO (MNXM726637; chebi:17245), CO, charge 0, SMILES [C-]#[O+]
- a long-chain alkane (named as in the source reaction)
- a long-chain fatty aldehyde (MNXM726973; metacycM:Long-Chain-Aldehydes), C13H25O*, charge 0, SMILES [*]CCCCCCCCCCCCC=O
EC numbers: 4.1.99

The same reaction in each source database:
- MetaCyc RXN-13281: a long-chain fatty aldehyde => a long-chain alkane + carbon monoxide
